Triiron Tetrairon Phosphate (Fe7(PO4)6) Nanomaterials Enhanced Flavonoid Accumulation in Tomato Fruits
Triiron Tetrairon Phosphate (Fe7(PO4)6) Nanomaterials Enhanced Flavonoid Accumulation in Tomato Fruits. Zhenyu Wang, et al. Nanomaterials (Basel). 2022 Apr;12(8):1341. PMC9028851, F8

Transcriptomic and metabolomic pathways of flavonoids synthesis enhanced by Fe7(PO4)6 NMs in tomato fruits. (a) sucrose metabolism; (b) shikimic acid pathway; (c) phenylalanine synthesis pathway; (d) flavonoid biosynthesis pathway. The data of transcriptomics and metabolomics were normalized before comparison in heatmaps. The color scheme represents decrease or increase of value of log2(fold change) and the fold change indicated the FPKM ratio of DEG and response value ratio of DEM in 50 mg kg−1 NMs to control. At transcriptional level, blue represents downregulation and yellow means upregulation; at metabolic level, blue represents downregulation and red means upregulation. Upper squares represent samples of CK and lower ones represent samples of NMs.
